# Pencycuron
KEGG compound C11012

Properties
  Formula: C19H21ClN2O
  Exact mass: 328.1342
  Mol weight: 328.83

Classification
  Pesticides > Pesticides > Fungicides > Others

Cross-references
  CAS: 66063-05-6
  PubChem: 13195
  ChEBI: 7957
  NIKKAJI: J19.077B
